Alpl: innate immunity interactions
Curated in InnateDB. Organism: Mus musculus.

Ep300 physically associates with Alpl promoter (physical association; Alpl DNA). chromatin immunoprecipitation assay, fibroblast, embryonic fibroblast cell line, PMID 22270475
Hdac1 physically associates with Alpl promoter (physical association; Alpl DNA). chromatin immunoprecipitation assay, fibroblast, embryonic fibroblast cell line, PMID 22270475
Hdac2 physically associates with Alpl promoter (physical association; Alpl DNA). chromatin immunoprecipitation assay, fibroblast, embryonic fibroblast cell line, PMID 22270475
Hdac3 physically associates with Alpl promoter (physical association; Alpl DNA). chromatin immunoprecipitation assay, fibroblast, embryonic fibroblast cell line, PMID 22270475
Hdac4 physically associates with Alpl promoter (physical association; Alpl DNA). chromatin immunoprecipitation assay, fibroblast, embryonic fibroblast cell line, PMID 22270475
Kat2a physically associates with Alpl promoter (physical association; Alpl DNA). chromatin immunoprecipitation assay, fibroblast, embryonic fibroblast cell line, PMID 22270475
Smarca2 physically associates with Alpl promoter (physical association; Alpl DNA). chromatin immunoprecipitation assay, fibroblast, embryonic fibroblast cell line, PMID 22270475
Smarca4 physically associates with Alpl promoter (physical association; Alpl DNA). chromatin immunoprecipitation assay, fibroblast, embryonic fibroblast cell line, PMID 22270475